Curated chemical-gene interactions, Comparative Toxicogenomics Database
Organism: Homo sapiens

The compound results in decreased expression of protein:
- SELL (PMID 26162596)

Effects on cell and tissue processes:
- the compound results in increased positive regulation of leukocyte cell-cell adhesion, in Blood (PMID 26162596)
- the compound inhibits the reaction [Tetradecanoylphorbol Acetate results in increased positive regulation of reactive oxygen species biosynthetic process], in Blood (PMID 26162596)
- the compound inhibits the reaction [Zymosan results in increased positive regulation of reactive oxygen species biosynthetic process], in Blood (PMID 26162596)
- the compound results in increased regulation of neutrophil degranulation, in Blood (PMID 26162596)

Compound: Fat Emulsions, Intravenous (MeSH D005217)
